enabled by RCR1 Scer
Organism: Saccharomyces cerevisiae S288C
Type: Gene Ontology causal activity model
Gene products: CHS3, RCR1, RCR2, RSP5

Activities:
1. ubiquitin-like ligase-substrate adaptor activity, enabled by RCR1 [physical interaction: PMID 32421152]
   occurs in: plasma membrane [PMID 32421152]
   part of: protein localization to plasma membrane (part of protein ubiquitination (primary input CHS3); primary input RSP5) [PMID 32421152]
2. ubiquitin-like ligase-substrate adaptor activity, enabled by RCR2 [physical interaction: PMID 32421152]
   occurs in: fungal-type vacuole [PMID 32421152]
   part of: protein localization to vacuole (primary input RSP5) [PMID 32421152]